NSMF (nasal embryonic LHRH factor)
Signalling relations curated in SPIKE. Organism: Homo sapiens.

Interacts with: HSPB3 (IP) [PMID 16169070, 16713569]; GFI1B (IP) [PMID 16713569]; RAN (IP) [PMID 16169070, 16713569]